peroxin-10
KEGG ortholog K13346
Symbol: PEX10
EC: 2.3.2.27

[Pathways]
* Peroxisome (map04146)
* Peroxisome - yeast (map04149)

[Diseases]
* Neonatal adrenoleukodystrophy (H00177)
* Peroxisome biogenesis disorder (H00205)
* Zellweger syndrome (H01342)

[Functional classification]
* KEGG Orthology (KO) > Brite Hierarchies > Protein families: genetic information processing > Ubiquitin system
* Ubiquitin system > Ubiquitin ligases (E3) > Single Ring-finger type E3 > Peripheral membrane proteins

[Genes in model organisms]
* Homo sapiens (human): PEX10
* Mus musculus (house mouse): Pex10
* Drosophila melanogaster (fruit fly): Pex10
* Caenorhabditis elegans (nematode): prx-10
* Saccharomyces cerevisiae (budding yeast): PEX10
* Arabidopsis thaliana (thale cress): PEX10
* Rattus norvegicus (rat): Pex10
* Danio rerio (zebrafish): pex10
* Schizosaccharomyces pombe (fission yeast): pas4
* Oryza sativa japonica (Japanese rice): 4343871, 4343872

[Cross-references]
* TC: 3.A.20.1

[References]
* Schumann U et al. AthPEX10, a nuclear gene essential for peroxisome and storage organelle formation during Arabidopsis embryogenesis. Proc Natl Acad Sci U S A 100:9626-31 (2003) doi:10.1073/pnas.1633697100
* Prestele J et al. Different functions of the C3HC4 zinc RING finger peroxins PEX10, PEX2, and PEX12 in peroxisome formation and matrix protein import. Proc Natl Acad Sci U S A 107:14915-20 (2010) doi:10.1073/pnas.1009174107
